Curated chemical-gene interactions, Comparative Toxicogenomics Database
Organism: Canis lupus familiaris

Interactions in context:
- SCT protein results in decreased abundance of the compound (PMID 2418308)

Compound: Lactic Acid (MeSH D019344)
